A KEGG ortholog group

Functional classification:
  KEGG Orthology (KO) > Brite Hierarchies > Protein families: genetic information processing > Spliceosome
  Spliceosome > Other splicing related proteins > Spliceosome associated proteins (SAPs) > RNA helicase-like proteins

Name of this ortholog: ATP-dependent helicase
KEGG ortholog K14433
Symbol: DQX1
EC: 5.6.2.-

Genes in model organisms:
  Homo sapiens (human): DQX1
  Mus musculus (house mouse): Dqx1
  Rattus norvegicus (rat): Dqx1
  Danio rerio (zebrafish): dqx1

References:
  Ji W et al. DQX1, an RNA-dependent ATPase homolog with a novel DEAQ box: expression pattern and genomic sequence comparison of the human and mouse genes. Mamm Genome 12:456-61 (2001) PMID:11353393
